Signed pathway graph from Reactome. Organism: Homo sapiens.

- ATP activates or gives rise to (+) Acetyl-CoA; PPi; AMP
- Acetate activates or gives rise to (+) Acetyl-CoA; PPi; AMP
- CoA activates or gives rise to (+) Acetyl-CoA; PPi; AMP
- ACSS2 activates or gives rise to (+) AMP

Genes (1): ACSS2

Pathway: Acetate, ATP, and coenzyme A react to form acetyl CoA, AMP, and pyrophosphate